Organism: Arabidopsis thaliana
Source: UbiBrowser, known E3 ligase substrates

Substrates (1):
- MAPKKK18 (mitogen-activated protein kinase kinase kinase 18): PMID 32970364

E3 family: RING
E3 ubiquitin ligase: RGLG1 (RING domain ligase1)
